Organism: Homo sapiens
General function: Involved in intracellular transport
Domains: TPR_1 (PF00515), GRIP (PF01465), Ran_BP1 (PF00638)

Associated metabolites:
Guanosine triphosphate

Gene Ontology:
Function: binding
Process: intracellular transport; transport; establishment of localization

References:
PMID 15815621, PMID 17081983, PMID 17924679, PMID 17974005, PMID 18220336, PMID 9480752

Protein: RANBP2-like and GRIP domain-containing protein 8 (gene RGPD8, UniProt O14715, HMDBP08545, locus 2q13); also called Ran-binding protein 2-like 3, RanBP2-like 3, RanBP2L3